Organism: Mus musculus
Source: PhosphoSitePlus regulatory sites

Modified sites with a known effect (2):
- S320 phosphorylation: PAITVSNsCPAELPN | function: intracellular localization; activity, inhibited | process: transcription, inhibited | PMID 27913603; 35358174
- S565 phosphorylation: KASSRRSsFSMEEES | domain DUF3371 | function: intracellular localization | process: autophagy, inhibited | note: maintains cytoplasmic localization | PMID 30324847

Protein: Tfe3 (transcription factor E3)
Protein type: DNA-binding; Oncoprotein; Transcription factor
UniProt: Q64092
